Organism: Mus musculus
Source: CORUM
Cell line: Cochlea cells
Purification: coimmunoprecipitation
Reference: PMID 23029439

Subunits (2):
- Vangl1 (VANGL planar cell polarity 1): Vang-like protein 1
- Vangl2 (VANGL planar cell polarity 2): Vang-like protein 2

Complex: Vangl1-Vangl2 complex
Functions: cochlea development
